HPN
Organism: Homo sapiens
Protein name: Serine protease hepsin

Ligands in cell-cell communication lists:
- HGF (Hepatocyte growth factor): listed by Qiao 2014